EC 4.3.3.6, pyridoxal 5'-phosphate synthase (glutamine hydrolyzing) (SABIO-RK enzyme)
Other names: D-ribose 5-phosphate,D-glyceraldehyde 3-phosphate pyridoxal 5'-phosphate-lyase; PdxST
Class: Lyases > Carbon-nitrogen lyases > Amine-lyases

Reactions measured:
- NH3 + Ribose 5-phosphate + Glyceraldehyde 3-phosphate <-> Phosphate + 4 H2O + Pyridoxal phosphate
- L-Glutamine + Ribose 5-phosphate + Glyceraldehyde 3-phosphate <-> Phosphate + 3 H2O + L-Glutamate + Pyridoxal phosphate